Relations of Homo sapiens APOL4 in Comparative Toxicogenomics Database, through Pathway Commons
Pathway Commons computed the links between genes from records about chemicals. Many just mean that two genes share a chemical or a treatment in the cited papers.

APOL4 has its expression controlled by INS [PMID 28628672].
APOL4 is affected by 3-isobutyl-1-methyl-7H-xanthine [PMID 28628672]; Aflatoxin B2 alpha [PMID 30157460]; CGP 52608 [PMID 28238834]; aristolochic acid A [PMID 33212167]; bisphenol A [PMID 28628672]; bortezomib [PMID 20977926]; butanal [PMID 26079696]; dexamethasone [PMID 28628672]; indometacin [PMID 28628672]; lead(0) [PMID 19921347, 28903495]; nickel atom [PMID 24768652, 25583101]; pentanal [PMID 26079696]; propanal [PMID 26079696].
APOL4 is in a complex with RORA.